RHEA:65520: all-trans-retinol + 2 reduced [adrenodoxin] + O2 + 2 H(+) = all-trans-3-hydroxyretinol + 2 oxidized [adrenodoxin] + H2O

Left side:
- all-trans-retinol: CHEBI:17336; formula C20H30O, charge 0; SMILES CC1=C(/C=C/C(C)=C/C=C/C(C)=C/CO)C(C)(C)CCC1
- O2 [dioxygen]: CHEBI:15379; formula O2, charge 0; SMILES O=O
- 2 x reduced [adrenodoxin]: GENERIC:9998; reactive part [2Fe-2S](1+) (CHEBI:33738)
- 2 x H(+) [hydron]: CHEBI:15378; formula H, charge 1; SMILES [H+]
Right side:
- all-trans-3-hydroxyretinol: CHEBI:156530; formula C20H30O2, charge 0; SMILES CC1=C(/C=C/C(C)=C/C=C/C(C)=C/CO)C(C)(C)CC(O)C1
- H2O [water]: CHEBI:15377; formula H2O, charge 0; SMILES O
- 2 x oxidized [adrenodoxin]: GENERIC:9999; reactive part [2Fe-2S](2+) (CHEBI:33737)
Reaction SMILES (left to right): CC1=C(/C=C/C(C)=C/C=C/C(C)=C/CO)C(C)(C)CCC1.S1[Fe]S[Fe+]1.S1[Fe]S[Fe+]1.O=O.[H+].[H+]>>CC1=C(/C=C/C(C)=C/C=C/C(C)=C/CO)C(C)(C)CC(O)C1.S1[Fe+]S[Fe+]1.S1[Fe+]S[Fe+]1.[H]O[H]
Status: approved, chemically balanced.

Enzymes curated in Swiss-Prot (1 proteins, 1 organisms):
- Homo sapiens (Human): CYP27C1, Cytochrome P450 27C1 (Q4G0S4; physiological direction left-to-right; experimental; PMID:28701464)

Literature: PMID:28701464
